INPP5F (Homo sapiens): relations recorded in HumanCyc
Pathway Commons derived these pairs by rule from the database's reactions. Any PMIDs belong to those reactions, and may not test the pair.

INPP5F catalyses a step that follows the step catalysed by PIK3CA [PMID 11274189, 19036708]; PIK3CB [PMID 8246984, 11274189, 11752399, 11916960]; PIK3CD [PMID 9113989, 11274189]; PIK3CG [PMID 7624799, 11274189, 12507995, 16476736]; PIK3R1 [PMID 11274189, 19036708]; PIK3R2 [PMID 9113989, 11274189]; PIK3R3 [PMID 8246984, 11274189, 11752399, 11916960]; PIK3R5 [PMID 11274189, 12507995]; PIK3R6 [PMID 7624799, 11274189, 16476736]; PIP4K2A [PMID 2538472, 9367159, 11274189]; PIP4K2C [PMID 11274189]; PLCB1 [PMID 24076015]; PLCB2 [PMID 1644792]; PLCB3; PLCB4; PLCD1 [PMID 9588182]; PLCD3; PLCD4; PLCE1 [PMID 11022047]; PLCG1; PLCG2 [PMID 12181444, 12359094]; PLCH1; PLCH2; PLCZ1.
INPP5F catalyses a step that precedes the step catalysed by PIK3C2A [PMID 9337861, 11274189]; PIK3C2B [PMID 9830063, 11274189]; PIK3C2G [PMID 9247130, 11274189]; PIK3R5 [PMID 11274189]; PIK3R6 [PMID 11274189]; PLCB1 [PMID 11274189]; PLCB3 [PMID 11274189]; PLCB4 [PMID 11274189]; PLCG1 [PMID 11274189]; PLCH2 [PMID 11274189].